Neutral and basic amino acid transport protein rBAT (gene SLC3A1, UniProt Q64319, HMDBP12815); also called D2, Solute carrier family 3 member 1, b(0,+)-type amino acid transport protein, NAA-TR

Organism: Rattus norvegicus
Specific function: Involved in the high-affinity sodium-independent transport of cystine and neutral and dibasic amino acids (system B(0,+)-like activity). May function as an activator of SLC7A9 and be involved in the high-affinity reabsorption of cystine in the kidney proximal tubule.
Domains: Alpha-amylase (PF00128)

Pathways:
Protein digestion and absorption (map04974)

Associated metabolites:
Cystine

Gene Ontology:
Biological process: amino acid transport; L-glutamate transmembrane transport; L-cystine transport; aspartate transmembrane transport; gene expression; carbohydrate metabolic process
Cellular component: brush border membrane; vacuolar membrane; plasma membrane; apical plasma membrane; integral to plasma membrane
Molecular function: catalytic activity; protein-containing complex binding; protein heterodimerization activity

References:
PMID 15489334, PMID 22673903, PMID 1376924, PMID 1729674, PMID 8052618, PMID 10506124